Galactose metabolism in Arabidopsis thaliana
Subsystem of OptFlux repository model AraGEM, a genome-scale metabolic model of Arabidopsis thaliana. It holds 23 reactions and 25 genes.

reaction | equation | compartment | EC | gene rule | PMID
R00289_c: UDP-glucose pyrophosphorylase | UTP_c + D-Glucose 1-phosphate -> Pyrophosphate_c + UDP-glucose | cytosol | 2.7.7.9 | UGP2 | -
R00502_c: galactose-1-phosphate uridyl transferase-related protein | UTP_c + alpha-D-Galactose 1-phosphate <-> Pyrophosphate_c + UDP-D-galactose | cytosol | 2.7.7.10 | AT5G18200 | -
R00291_c: UDP-glucose 4-epimerase / UDP-galactose 4-epimerase / Galactowaldenase | UDP-glucose <-> UDP-D-galactose | cytosol | 5.1.3.2 | UGE1 or MUR4 or UGE3 or RHD1 or MEE25 or UGE2 | -
R00959_p: phosphoglucomutase, cytoplasmic, putative / glucose phosphomutase, putative | D-Glucose 1-phosphate <-> alpha-D-Glucose 6-phosphate_p | plastid | 5.4.2.5 | - | -
R00959_c: phosphoglucomutase, cytoplasmic, putative / glucose phosphomutase, putative | D-Glucose 1-phosphate <-> alpha-D-Glucose 6-phosphate_c | cytosol | 5.4.2.5 | - | -
R01679_c: glycosyl hydrolase family 35 protein | Lactose + Orthophosphate_c -> Lactose 6-phosphate + H2O_c | cytosol | 3.2.1.23 | BGAL2 or AT3G54440 | -
R00801_c: alpha-xylosidase, putative | Sucrose_c + H2O_c -> D-Fructose + D-Glucose | cytosol | 3.2.1.20 | AT3G45940 or AT5G11720 or RSW3 | -
R01101_c: alpha-xylosidase, putative | Melibiose + H2O_c -> D-Galactose + D-Glucose | cytosol | 3.2.1.20, 3.2.1.22 | AT3G45940 or AT3G56310 or AT5G11720 or RSW3 | -
R01092_c: galactokinase (GAL1) | ATP_c + D-Galactose <-> ADP_c + alpha-D-Galactose 1-phosphate | cytosol | 2.7.1.6 | GALK or GalAK | -
R01104_c: alpha-galactosidase, putative / melibiase, putative / alpha-D-galactoside galactohydrolase, putative | 3-beta-D-Galactosyl-sn-glycerol + H2O_c <-> D-Galactose + Glycerol | cytosol | 3.2.1.22 | AT3G56310 | -
R01329_c: alpha-galactosidase, putative / melibiase, putative / alpha-D-galactoside galactohydrolase, putative | Epimelibiose + H2O_c <-> D-Mannose + D-Galactose | cytosol | 3.2.1.22 | AT3G56310 | -
R02926_c: alpha-galactosidase, putative / melibiase, putative / alpha-D-galactoside galactohydrolase, putative | Melibiitol + H2O_c <-> D-Sorbitol + D-Galactose | cytosol | 3.2.1.22 | AT3G56310 | -
R01103_c: alpha-galactosidase, putative / melibiase, putative / alpha-D-galactoside galactohydrolase, putative | Raffinose + H2O_c -> D-Galactose + Sucrose_c | cytosol | 3.2.1.22 | AT3G56310 | -
R02411_c: galactinol-raffinose galactosyltransferase, putative | 1-alpha-D-Galactosyl-myo-inositol + Sucrose_c -> myo-Inositol + Raffinose | cytosol | 2.4.1.82 | - | -
R02410_c: beta-fructosidase (BFRUCT4) / beta-fructofuranosidase / invertase, vacuolar | Raffinose + H2O_c -> Melibiose + D-Fructose | cytosol | 3.2.1.26 | ATBETAFRUCT4 or AT1G62660 or cwINV4 or ATBFRUCT1 | -
R03418_c: glycosyl hydrolase family 36 | 1-alpha-D-Galactosyl-myo-inositol + Raffinose -> myo-Inositol + Stachyose | cytosol | 2.4.1.67 | SIP1 | -
R03634_c: alpha-galactosidase, putative / melibiase, putative / alpha-D-galactoside galactohydrolase, putative | Stachyose + H2O_c -> Raffinose + D-Galactose | cytosol | 3.2.1.22 | AT3G56310 | -
R03635_c: beta-fructosidase (BFRUCT4) / beta-fructofuranosidase / invertase, vacuolar | Stachyose + H2O_c -> D-Gal alpha 1->6D-Gal alpha 1->6D-Glucose + D-Fructose | cytosol | 3.2.1.26 | ATBETAFRUCT4 or AT1G62660 or cwINV4 or ATBFRUCT1 | -
R05549_c: alpha-galactosidase, putative / melibiase, putative / alpha-D-galactoside galactohydrolase, putative | D-Gal alpha 1->6D-Gal alpha 1->6D-Glucose + H2O_c -> D-Galactose + Melibiose | cytosol | 3.2.1.22 | AT3G56310 | -
R01105_c: glycosyl hydrolase family 35 protein | Galactan + H2O_c -> D-Galactose + Galactan | cytosol | 3.2.1.23 | BGAL2 or AT3G54440 | -
R01678_c: glycosyl hydrolase family 35 protein | Lactose + H2O_c -> alpha-D-Glucose_c + D-Galactose | cytosol | 3.2.1.108 | - | -
R01786_c: hexokinase, putative | ATP_c + alpha-D-Glucose_c -> ADP_c + alpha-D-Glucose 6-phosphate_c | cytosol | 2.7.1.2 | HXK3 or HXK2 or HXK1 or HKL3 | -
R04783_c: glycosyl hydrolase family 35 protein | 3-Ketolactose + H2O_c <-> 3-Keto-beta-D-galactose + beta-D-Glucose | cytosol | 3.2.1.23 | BGAL2 or AT3G54440 | -

Genes: UGP2, UGE1, MUR4, UGE3, RHD1, MEE25, UGE2, AT5G18200, AT3G45940, AT5G11720, RSW3, GALK, GalAK, AT3G56310, BGAL2, AT3G54440, HXK3, HXK2, HXK1, HKL3, ATBETAFRUCT4, AT1G62660, cwINV4, ATBFRUCT1, SIP1